Organism: Streptococcus thermophilus CNRZ1066
Source: RegPrecise 3
Regulator type: RNA regulatory element
Size: 3 genes in 1 operons
Method: comparative genomics reconstruction; positions are relative to the first gene's start codon

Regulated operons:
Operon infC-rpmI-rplT
  Element: ATGAGAAAAGCAGAA... at -137 (score 77.3)
  infC (str1134): Translation initiation factor 3
  rpmI (str1133): LSU ribosomal protein L35p
  rplT (str1132): LSU ribosomal protein L20p

Regulon: L20_leader regulon
Biological process: Ribosome biogenesis
Regulator family: RF00558
Regulog: L20_leader - Streptococcaceae
